MNXR104553: HMR 0910

Reaction: CMP (MNXM1103302) + VI3NeuAc-nLc6Cer (MNXM9231) = CMP-N-acetyl-beta-neuraminate (MNXM1103953) + I-antigen (MNXM5179)
Not balanced or not checked.

The same reaction in each source database:
- BiGG HMR_0910 (HMR 0910): CMP C9H12N3O8P + H+ + VI3NeuAc-nLc6Cer = CMP-N-acetylneuraminate + I-antigen
- BiGG ST3GAL62g (Type 2 lactosamine alpha-2,3-sialyltransferase): H+ + VI3NeuAc-nLc6Cer + CMP C9H12N3O8P = CMP-N-acetylneuraminate + I-antigen
